trimethylamine:electron-transferring flavoprotein oxidoreductase(demethylating)
KEGG reaction R02511

Equation
Trimethylamine + H2O + Electron-transferring flavoprotein <=> Dimethylamine + Formaldehyde + Reduced electron-transferring flavoprotein

Compounds
* H2O (C00001, H2O)
* Formaldehyde (C00067, CH2O)
* Dimethylamine (C00543, C2H7N)
* Trimethylamine (C00565, C3H9N)
* Electron-transferring flavoprotein (C04253)
* Reduced electron-transferring flavoprotein (C04570)

Substrate-product pairs
* Formaldehyde / Trimethylamine (RC00185)
* Dimethylamine / Trimethylamine (RC00732)

Pathways
* Methane metabolism (map00680)
* Metabolic pathways (map01100)
* Microbial metabolism in diverse environments (map01120)
* Carbon metabolism (map01200)

Enzymes
* 1.5.99.8 Transferred to (EC 1.5.8.2)

Orthologs
* dimethylamine/trimethylamine dehydrogenase (dmd-tmd, K00317)

Cross-references
* RHEA: 11867
